Organism: Homo sapiens
Source: miRTarBase
Content: experimentally tested microRNA to target interactions; genes are those of the organism named

Weak evidence from HITS-CLIP, PMID 23313552 (7):
CCDC77, TAPBP, ZBTB8B, SKIL, SCARF1, CPE, ZNF548

Weak evidence from HITS-CLIP, PMID 23824327 (13):
CKAP4, SH2B3, IRAK4, TIMM29, ZNF664, MPHOSPH8, HIF1AN, ROBO1, PAICS, KRTAP4-9, ZC3H8, PLCXD3, DCTN5

Weak evidence from HITS-CLIP, PMID 27418678 (2):
- RAB21 (RAB21, member RAS oncogene family)
- RCN2 (reticulocalbin 2)

Weak evidence from PAR-CLIP, PMID 20371350 (1):
LPCAT3

Weak evidence from PAR-CLIP, PMID 21572407 (4):
BLOC1S4, CBFB, CBY1, TFDP2

Weak evidence from PAR-CLIP, PMID 22012620 (1):
CADM1

Weak evidence from PAR-CLIP, PMID 22100165 (1):
TP53INP1

Weak evidence from PAR-CLIP, PMID 23446348 (2):
MAPK1IP1L, TRIM59

Weak evidence from PAR-CLIP, PMID 23592263 (9):
BAZ2B FNDC3B NFASC PAPOLA PPTC7 SLC5A6 SMARCD1 TMEM184C ZNF451

Weak evidence from PAR-CLIP, PMID 26701625 (18):
CCDC127, CNNM3, CRX, DR1, ELL, H2AC11, HOOK3, MTMR10, NFIC, NPR1, POTEG, POTEM, TBCCD1, TMEM41B, TNFRSF10A, ZNF317, ZNF793, ZSCAN22

Weak evidence from PAR-CLIP, PMID 27292025 (38):
HSD17B13, PEAK3, LEPROT, UTP11, TMEM170A, MMS22L, PLXNA3, ASPA, SCD5, KNL1, STEAP2, LPP, FCRL2, HOMEZ, ABCB7, DENND6B, TXNL4B, ZNF280C, PPIL6, PPIL4, IHO1, USP1, ZNF490, PLAA, PDZD8,
DMKN, DSN1, GGCX, BPNT1, PPM1K, IMP4, ULBP3, BTLA, GTF3C6, ZNF805, SLC30A10, TGS1, ZNF641

microRNA: hsa-miR-4327
